SMAD3
Organism: Homo sapiens

Complexes listed under this subunit:
FOXH1, SMAD3 [PDB; PDB:5xoc]
ZFYVE9, SMAD3 [PDB; PDB:1mk2]
SMAD3/JUN: JUN, SMAD3 [SIGNOR]
E2F4-SMAD3: SMAD3, E2F4 [SPIKE]
SMAD3/PIAS3: SMAD3, PIAS3 [SIGNOR]
SMAD3, NEDD4L [PDB; PDB:2laj, PDB:2lb2]
SMAD3-VDR complex: VDR, SMAD3, SMAD2 [Compleat; PMID 10224044]
SMAD3-SMAD4-WWTR1 complex: SMAD3, SMAD4, WWTR1 [CORUM; PMID 18568018]
SKI-SMAD3 complex: SKI, SMAD3 [CORUM, Compleat; PMID 10485843, 17283070]
SMAD protein complex: HMGA2, SMAD3, SMAD4, SMAD2 [Compleat; PMID 18832382]
SMAD3-SMAD4-SP1 complex: SP1, SMAD3, SMAD4 [CORUM, Compleat; PMID 11432852]
SMAD3-SMAD4-cJUN complex: JUN, SMAD3, SMAD4 [CORUM, Compleat; PMID 10220381]
SMAD3-TTF-1 complex : NKX2-1, SMAD3 [ComplexPortal; PMID 14755292, 25060702]
SMAD3-SMAD4-FOXO3 complex: FOXO3, SMAD3, SMAD4 [CORUM, Compleat; PMID 15084259]
SMAD3-SMAD4-FOXO1 complex: SMAD3, FOXO1, SMAD4 [CORUM, Compleat; PMID 15084259]
SMAD3-SMAD4-FOXO4 complex: SMAD3, FOXO4, SMAD4 [CORUM, Compleat; PMID 15084259]
SMURF2-SMAD3 complex, TGF(beta)-dependent: SMAD3, SMURF2 [Compleat; PMID 11389444]
PML-SMAD2/3-SARA complex: ZFYVE9, PML, SMAD3, SMAD2 [CORUM, Compleat; PMID 15356634]
TIF1gamma-SMAD2-SMAD3 complex: SMAD3, SMAD2, TRIM33 [CORUM, Compleat; PMID 16751102]
SMAD3-SMAD4-cJun-cFos complex: FOS, JUN, SMAD3, SMAD4 [CORUM, Compleat; PMID 9732876]
SKI-SMAD3-SMAD4 complex: SKI, SMAD3, SMAD4 [CORUM, Compleat; PMID 10575014, 17283070]
TGF-beta receptor-SMAD3 complex: TGFBR1, TGFBR2, SMAD3 [CORUM, Compleat; PMID 8774881]
JUND-FOSB-SMAD3-SMAD4 complex: JUND, FOSB, SMAD3, SMAD4 [CORUM, Compleat; PMID 10942775]
SMAD3-SMAD4-CTCF protein-DNA complex: CTCF, SMAD3, SMAD4 [CORUM, Compleat; PMID 12099698]
SMAD3-HEF1-APC10-CDH1 complex: CDH1, SMAD3, NEDD9, ANAPC10 [CORUM, Compleat; PMID 15144564]
SMAD3-SMAD4-FOXO3-FOXG1 complex: FOXO3, FOXG1, SMAD3, SMAD4 [CORUM, Compleat; PMID 15084259]
SMAD3-E2F4/5-p107-DP1 complex: RBL1, SMAD3, TFDP1, E2F5, E2F4 [CORUM, Compleat; PMID 12150994]
ActRIIA-ActRIB-Smad3-Arip1 complex: ACVR2A, ACVR1B, SMAD3, SMAD2, MAGI2 [Compleat; PMID 10681527]
SMAD3/4-E2F4/5-p107-DP1 complex: RBL1, SMAD3, SMAD4, TFDP1, E2F5, E2F4 [CORUM, Compleat; PMID 12150994]
Ubiquitin E3 ligase (SMURF2, SMAD3) - SnoN complex, TGF(beta)-dependent: SKIL, SMAD3, SMURF2 [CORUM, Compleat; PMID 11389444]
IL37-SMAD3 transcriptional repressor complex: SMAD3, IL37 [ComplexPortal; PMID 28092676, 20935647, 29789615, 14755292, 27060871]
SMAD3/SMAD4: SMAD3 x2, SMAD4 [ComplexPortal, PDB, SIGNOR; PMID 12923550, 8061611, 4065410, 16322555, 14755292; PDB:1U7F, PDB:1u7f]
SMAD3 homotrimer: SMAD3 x3 [ComplexPortal, PDB; PMID 12923550, 8061611, 4065410, 16322555, 14755292; PDB:5od6, PDB:6zmn, PDB:1mhd, PDB:5odg, PDB:1khx, PDB:1ozj]
SMAD4-SMAD2-SMAD3 complex: SMAD3, SMAD4, SMAD2 [CORUM, Compleat, ComplexPortal; PMID 12923550, 15350224, 8061611, 4065410, 35359452, 16322555, 14755292, 16751102; PDB:1U7V]
receptor complex: BMPR1B, NRP1, RAMP1, RAMP2, RAMP3, LRP5, LRP6, CD74, ERBB2, CSF1R, ADRB2, ADRA2A, CSF1, GHR, ADRB3, ERBB3, LHCGR, TGFBR1, TGFBR2, SMAD3, RIPK1, TRADD, GABRA6, CAPRIN2 [Compleat; PMID 19017797, 8612133, 14523231, 8137822, 15123695, 15613468, 7556068, 17045821, 8774881, 7514177, 18762581, 10948191]